One subsystem of Salb-GEM, a genome-scale metabolic model of Streptomyces albus J1074: 1 reaction and 1 gene.
The model file names no subsystems; reactions are grouped by the subsystem or pathway that their identifiers have in BiGG, VMH, KEGG or MetaCyc, so a group may be only a fragment of its pathway.

1. didemethylcitalopram:oxygen oxidoreductase(deaminating)(flavin-containing), EC 1.4.3.4
   H2O + O2 + Didemethylcitalopram -> Hydrogen peroxide + Ammonium + Citalopram aldehyde  (cytoplasm)
   Genes: XNR_5488
   Note: Additional reactions based on new genes from KEGG

Subsystem: Drug metabolism - cytochrome P450